Acetaminophen
Caenorhabditis elegans, Comparative Toxicogenomics Database, MeSH D000082

Acetaminophen results in decreased expression of mRNA:
- skn-1, sod-1, sod-2, sod-3 (PMID 38840409)

Acetaminophen results in increased expression of mRNA:
- ctl-2, ctl-3 (PMID 38840409)

Acetaminophen affects the expression of mRNA:
- hsp-16.2 (PMID 38840409)

Effects on cell and tissue processes:
- Acetaminophen affects determination of adult lifespan, in Body Regions (PMID 38840409)
- PMK-1 protein promotes the reaction [Acetaminophen affects determination of adult lifespan], in Body Regions (PMID 38840409)
- Acetaminophen results in decreased musculoskeletal movement, in Body Regions, Head (PMID 38840409)
- Acetaminophen results in increased negative regulation of cellular response to heat, in Body Regions (PMID 38840409)
- PMK-1 protein promotes the reaction [Acetaminophen results in increased negative regulation of cellular response to heat], in Body Regions (PMID 38840409)
- Acetaminophen results in increased positive regulation of reactive oxygen species biosynthetic process, in Body Regions (PMID 38840409)
